Pathway figure: Comprehensive genomic characterization defines human glioblastoma genes and core pathways
Paper: Comprehensive genomic characterization defines human glioblastoma genes and core pathways. . Nature. 2008 Oct 23;455(7216):1061-1068. PMC2671642, Figure 5
Text mining of the figure suggests these Homo sapiens genes: EGFR, ERBB2, PDGFRA, NF1, PTEN, CDKN2A, CDKN2B, CDKN2C, CDK4, CCND2, CDK6, MDM2, MDM4, RB1

Caption: Primary sequence alterations and significant copy number changes for components of the (a) RTK/RAS/PI-3K, (b) p53, and (c) RB signaling pathways are shown. Red indicates activating genetic alterations, with frequently altered genes showing deeper shades of red. Conversely, blue indicates inactivating alterations, with darker shades corresponding to a higher percentage of alteration. For each altered component of a particular pathway, the nature of the alteration and the percentage of affected tumors affected are indicated. Blue boxes contain the final percentages of glioblastomas with alterations in at least one known component gene of the designated pathway.
